MNXR115309: N-sulfoglucosamine-3-sulfatase

Reaction: H(+) + sulfate + a heparan sulfate containing alpha-D-N-sulfoglucosamine = a [heparan sulfate] containing alpha-D-N-sulfoglucosamine 3-O-sulfate + H2O
Mass and charge balanced.
Compounds:
- H(+) (MNXM1; mnx:PROTON), H, charge 1, SMILES [H+]
- sulfate (MNXM58; chebi:16189), O4S, charge -2, SMILES O=S(=O)([O-])[O-]
- a heparan sulfate containing alpha-D-N-sulfoglucosamine (MNXM738954; metacycM:Heparan-sulfate-D-GlcNS), C62H87NO64S3*3, charge -7, SMILES [*]N[C@@H](CO[C@@H]1OC[C@@H](O[C@@H]2O[C@H](CO)[C@H](O)[C@H](O[C@@H]3O[C@H](CO)[C@H](O)[C@H](O[C@@H]4O[C@H](C(=O)[O-])[C@@H](O[C@H]5O[C@H](CO)[C@@H](O[C@H]6O[C@@H](C(=O)[O-])[C@@H](O[C@H]7O[C@H](CO)[C@@H](O[C@H]8O[C@H](C(=O)[O-])[C@@H](O[C@H]9O[C@H](CO)[C@@H](O[C@H]%10O[C@@H](C(=O)[O-])[C@@H](O[*])[C@H](O)[C@H]%10O)[C@H](O)[C@H]9OS(=O)(=O)[O-])[C@H](O)[C@H]8O)[C@H](O)[C@H]7OS(=O)(=O)[O-])[C@H](O)[C@H]6O)[C@H](O)[C@H]5OS(=O)(=O)[O-])[C@H](O)[C@H]4O)[C@H]3O)[C@H]2O)[C@H](O)[C@H]1O)C([*])=O
- a [heparan sulfate] containing alpha-D-N-sulfoglucosamine 3-O-sulfate (MNXM740926; metacycM:Heparan-sulfate-3-N-disulfate), C62H86NO67S4*3, charge -8, SMILES [*]N[C@@H](CO[C@@H]1OC[C@@H](O[C@@H]2O[C@H](CO)[C@H](O)[C@H](O[C@@H]3O[C@H](CO)[C@H](O)[C@H](O[C@@H]4O[C@H](C(=O)[O-])[C@@H](O[C@H]5O[C@H](CO)[C@@H](O[C@H]6O[C@@H](C(=O)[O-])[C@@H](O[C@H]7O[C@H](CO)[C@@H](O[C@H]8O[C@H](C(=O)[O-])[C@@H](O[C@H]9O[C@H](CO)[C@@H](O[C@H]%10O[C@@H](C(=O)[O-])[C@@H](O[*])[C@H](O)[C@H]%10O)[C@H](OS(=O)(=O)[O-])[C@H]9OS(=O)(=O)[O-])[C@H](O)[C@H]8O)[C@H](O)[C@H]7OS(=O)(=O)[O-])[C@H](O)[C@H]6O)[C@H](O)[C@H]5OS(=O)(=O)[O-])[C@H](O)[C@H]4O)[C@H]3O)[C@H]2O)[C@H](O)[C@H]1O)C([*])=O
- H2O (WATER; mnx:WATER), H2O, charge 0, SMILES [H]O[H]
EC numbers: 3.1.6.15 (N-sulfoglucosamine-3-sulfatase)

The same reaction in each source database:
- MetaCyc 3.1.6.15-RXN: [heparin]-alpha-N-sulfo-D-glucosamine 3-O-sulfate + H2O => [heparin]-alpha-N-sulfo-D-glucosamine + sulfate + H+
